Pathway figure: Changes in Oxygen Availability during Glucose-Limited Chemostat Cultivations of Penicillium chrysogenum Lead to Rapid Metabolite, Flux and Productivity Responses
Paper: Changes in Oxygen Availability during Glucose-Limited Chemostat Cultivations of Penicillium chrysogenum Lead to Rapid Metabolite, Flux and Productivity Responses. Qi Yang, et al. Metabolites. 2022 Jan;12(1):45. PMC8780904, F9

Caption: Fluxes (mmol/gDW/h) of P. chrysogenum Wisconsin 54-1255 through the central metabolic pathway calculated with the genome-scale metabolic model (IAL1006) using the RAVEN toolbox. (a) 60% dissolved oxygen, (b) 20% dissolved oxygen, (c) 10% dissolved oxygen and (d) 5% dissolved oxygen. The specific rates calculated in are used as model inputs, with maximization of cell growth as the objective function. The direction of the arrow indicates the direction of the flux and the thickness of the arrow indicates the magnitude of the flux.
